Kinetic measurements of one enzymatic reaction
Cyprinus carpio: D-amino-acid oxidase (EC 1.4.3.3), Q6TGN2. Source: Catalytic and structural characteristics of carp hepatopancreas D-amino acid oxidase expressed in Escherichia coli (PMID 15694590).
  forward direction; tissue hepatopancreas; rate law Michaelis-Menten; recombinant; pH 8, 37 °C; kcat 42.3 s^-1, kcat/Km(D-Lysine) 9.94e+04 M^-1 s^-1, Vmax 0.001083 mol s^-1 g^-1, Km(D-Lysine) 0.000425 M
Sus scrofa: D-amino-acid oxidase (EC 1.4.3.3), DAO (P00371). Source: Engineering the substrate specificity of porcine kidney D-amino acid oxidase by mutagenesis of the active-site lid (PMID 16751595).
  forward direction; tissue kidney; recombinant; pH 8.3, 25 °C; kcat 0.8 s^-1, Km(D-Lysine) 0.01 M, concentration(O2) 0.00024 M, concentration(unknown compound) 3.85e-05 M
  forward direction; tissue kidney; concentration(Enzyme) 3.85e-05 M, kcat 3.333 s^-1, concentration(O2) 0.00024 M, Km(D-Lysine) 0.014 M
  forward direction; tissue kidney; concentration(Enzyme) 3.85e-05 M, kcat 5 s^-1, Km(D-Lysine) 0.02 M, concentration(O2) 0.00024 M
  forward direction; tissue kidney; Km(D-Lysine) 0.02 M, concentration(Enzyme) 3.85e-05 M, concentration(O2) 0.00024 M, kcat 3 s^-1
  forward direction; tissue kidney; concentration(O2) 0.00024 M, Km(D-Lysine) 0.018 M, concentration(Enzyme) 3.85e-05 M, kcat 2.333 s^-1

Reaction: H2O + O2 + D-Lysine <-> NH3 + H2O2 + 6-Amino-2-oxohexanoate (SABIO-RK)